cylda (ZFIN:ZDB-GENE-061108-2)
GO-CAM causal activity model. Organism: Danio rerio.

Annotated activities:
- cyld has K63-linked deubiquitinase activity [PMID 25686088]
- cyld acts causally upstream of or within protein linear deubiquitination [PMID 25686088]
- cyld acts causally upstream of or within central nervous system morphogenesis [PMID 20040115]
- cyld acts causally upstream of or within cranial skeletal system development [PMID 28450118]